Equation: 1D-myo-inositol 1,4,5-trisphosphate + ATP = 1D-myo-inositol 1,3,4,5-tetrakisphosphate + ADP + H(+)
Left side:
- 1D-myo-inositol 1,4,5-trisphosphate [1D-myo-inositol 1,4,5-trisphosphate(6−)]: CHEBI:203600; formula C6H9O15P3, charge -6; SMILES O=P([O-])([O-])O[C@@H]1[C@H](O)[C@H](O)[C@@H](OP(=O)([O-])[O-])[C@H](OP(=O)([O-])[O-])[C@H]1O
- ATP [ATP(4−)]: CHEBI:30616; formula C10H12N5O13P3, charge -4; SMILES Nc1ncnc2c1ncn2[C@@H]1O[C@H](COP(=O)([O-])OP(=O)([O-])OP(=O)([O-])[O-])[C@@H](O)[C@H]1O
Right side:
- 1D-myo-inositol 1,3,4,5-tetrakisphosphate [1D-myo-inositol 1,3,4,5-tetrakisphosphate(8−)]: CHEBI:57895; formula C6H8O18P4, charge -8; SMILES O=P([O-])([O-])O[C@H]1[C@H](O)[C@@H](OP(=O)([O-])[O-])[C@H](OP(=O)([O-])[O-])[C@@H](OP(=O)([O-])[O-])[C@H]1O
- ADP [ADP(3−)]: CHEBI:456216; formula C10H12N5O10P2, charge -3; SMILES Nc1ncnc2c1ncn2[C@@H]1O[C@H](COP(=O)([O-])OP(=O)([O-])[O-])[C@@H](O)[C@H]1O
- H(+) [hydron]: CHEBI:15378; formula H, charge 1; SMILES [H+]
Reaction SMILES (left to right): O=P([O-])([O-])O[C@@H]1[C@H](O)[C@H](O)[C@@H](OP(=O)([O-])[O-])[C@H](OP(=O)([O-])[O-])[C@H]1O.NC1=NC=NC2=C1N=CN2[C@@H]1O[C@H](COP(=O)([O-])OP(=O)([O-])OP(=O)([O-])[O-])[C@@H](O)[C@H]1O>>O=P([O-])([O-])O[C@H]1[C@H](O)[C@@H](OP(=O)([O-])[O-])[C@H](OP(=O)([O-])[O-])[C@@H](OP(=O)([O-])[O-])[C@H]1O.NC1=NC=NC2=C1N=CN2[C@@H]1O[C@H](COP(=O)([O-])OP(=O)([O-])[O-])[C@@H](O)[C@H]1O.[H+]
Status: approved, chemically balanced.

Enzymes curated in Swiss-Prot (11 proteins, 6 organisms):
- Caenorhabditis elegans: lfe-2 (Q95Q62; experimental; PMID:9491893)
- Homo sapiens (Human): ITPKA (P23677; physiological direction left-to-right; experimental; PMID:12747803, PMID:15350214, PMID:1847047); ITPKB (P27987; physiological direction left-to-right; experimental; PMID:11846419, PMID:12747803, PMID:1654894); ITPKC (Q96DU7; physiological direction left-to-right; experimental; PMID:11085927, PMID:12747803)
- Rattus norvegicus (Rat): Itpka (P17105; physiological direction left-to-right; experimental; PMID:7646431); Itpkb (P42335; physiological direction left-to-right; by similarity); Itpkc (Q80ZG2; physiological direction left-to-right; experimental; PMID:12649294)
- Saccharomyces cerevisiae (strain ATCC 204508 / S288c) (Baker's yeast): ARG82 (P07250; physiological direction left-to-right; experimental; PMID:10683435)
- Mus musculus (Mouse): Itpkc (Q7TS72; physiological direction left-to-right; by similarity); Itpka (Q8R071; physiological direction left-to-right; by similarity)
- Schizosaccharomyces pombe (strain 972 / ATCC 24843) (Fission yeast): arg82 (Q9US14; physiological direction left-to-right; curator inference; PMID:9794810)

Literature: PMID:15350215, PMID:7646431, PMID:3010126, PMID:15350214, PMID:11331907, PMID:15997461, PMID:3487541

Enzyme classification: EC 2.7.1.127, inositol-trisphosphate 3-kinase
Gene Ontology function: GO:0008440 inositol-1,4,5-trisphosphate 3-kinase activity
Cross-references: MetaCyc 2.7.1.127-RXN; Reactome R-HSA-1855153.4; Reactome R-HSA-1855233.4; KEGG R03433
Rhea entry RHEA:11020.
